Organism: Homo sapiens
EC: 2.7.1.158

Function
Phosphorylates Ins(1,3,4,5,6)P5 at position 2 to form Ins(1,2,3,4,5,6)P6 (InsP6 or phytate). InsP6 is involved in many processes such as mRNA export, non-homologous end-joining, endocytosis, ion channel regulation. It also protects cells from TNF-alpha-induced apoptosis.

Reactions catalysed
Inositol 1,3,4,5,6-pentakisphosphate + Adenosine triphosphate => Myo-inositol hexakisphosphate + Adenosine diphosphate

Enzyme or complex: Inositol-pentakisphosphate 2-kinase (IPPK, UniProt Q9H8X2)